Pathway figure: Assembly of checkpoint and repair machineries at DNA damage sites
Paper: Assembly of checkpoint and repair machineries at DNA damage sites. Michael S.Y. Huen, et al. Trends Biochem Sci. ;35(2):101-108. PMC3209802, F1
Text mining of the figure suggests these Homo sapiens genes: MDC1, ATM, RNF8, H2AX

Caption: Schematic illustration of MDC1 domain organization and their respective roles in the assembly of various components in the DNA damage response pathway. i) Upon DNA damage, the histone variant H2AX (orange) surrounding DNA damage sites is phosphorylated by the ATM, DNA-PK and ATR kinases, which allows the direct engagement of MDC through its phospho-protein binding BRCT domain (black). ii) At damaged chromatin, the MDC1 FHA domain (blue) recruits phosphorylated ATM (gray) molecules and allows amplification of ATM signaling. iii) The MDC1 tandem SDTD repeats (aqua) are phosphorylated by casein kinase 2, which allows accumulation of the MRN complex through its interaction with NBS1. iv) Phosphorylation of the tandem TQXF repeats (lime green) on MDC1 mediates its interaction with RNF8 through its FHA domain, which initiates the ubiquitin-dependent signaling pathway involving RNF8, RNF168 and UBC13.
